Regulon: NtrC regulon
Species: Comamonas testosteroni KF-1
Database: RegPrecise 3
Biological process: Nitrogen assimilation
Effector: Phosphorylated NtrB, signal histidine kinase
Regulator family: Fis
Regulator locus tag: CtesDRAFT_0728
Regulog: NtrC - Comamonadaceae
Regulator type: Transcription factor
Regulation mode: activator (repressor)
Size: 11 genes in 4 operons
Method: comparative genomics reconstruction; positions are relative to the first gene's start codon

Regulated operons:
- glnA. Sites: TGCACCACATTGGTGCA at -261 (score 5.9); TTCGCCAAGATGGTGCA at -238 (score 4.7). Genes: glnA (CtesDRAFT_0725): Glutamine synthetase type I (EC 6.3.1.2).
- CHP02001-glnK-amtB. Sites: ATCACCTGTTTGGTGCA at -288 (score 4.9); CGCACCATCTTGGTGCA at -228 (score 5.6). Genes: CHP02001 (CtesDRAFT_4075): Conserved hypothetical protein CHP02001; glnK (CtesDRAFT_4074): Nitrogen regulatory protein P-II; amtB (CtesDRAFT_4073): Ammonium transporter.
- nasD-nasE-nasA-cysG. Site: TGCACAAAAGCAGTGCA at -219 (score 4.8). Genes: nasD (CtesDRAFT_4526): Nitrite reductase, large subunit (EC 1.7.1.4); nasE (CtesDRAFT_4594): Nitrite reductase, small subunit (EC 1.7.1.4); nasA (CtesDRAFT_4527): Assimilatory nitrate reductase, large subunit (EC:1.7.99.4); cysG (CtesDRAFT_4528): Uroporphyrinogen-III methyltransferase (EC 2.1.1.107).
- nrtA-nrtB-nrtC. Site: TGCACCAAATATGGGCC at -232 (score 4.5). Genes: nrtA (CtesDRAFT_4523): Nitrate ABC transporter, substrate-binding component; nrtB (CtesDRAFT_4524): Nitrate ABC transporter, permease component; nrtC (CtesDRAFT_4525): Nitrate ABC transporter, ATP-binding component.
